# TFAM
Type: protein
Organism: Homo sapiens
Identifier: Q00059
Protein name: Transcription factor A, mitochondrial

Curated causal relations that act on it:
1. PRKACA (cAMP-dependent protein kinase catalytic subunit alpha) up-regulates TFAM by phosphorylation at Ser55 (SCPKKPVsSYLRFSK).
  Evidence (PMID 23201127; Homo sapiens): Here, we demonstrate that tfam is phosphorylated within its hmg box 1 (hmg1) by camp-dependent protein kinase in mitochondria. Hmg1 phosphorylation impairs the ability of tfam to bind dna and to activate transcription.